farnesol kinase
Rhea reaction RHEA:61660

Enzyme classification: EC 2.7.1.216, farnesol kinase
Equation: (2E)-geraniol + ATP = (2E)-geranyl phosphate + ADP + H(+)
Left side:
- (2E)-geraniol [geraniol]: CHEBI:17447; formula C10H18O, charge 0; SMILES CC(C)=CCC/C(C)=C/CO
- ATP [ATP(4−)]: CHEBI:30616; formula C10H12N5O13P3, charge -4; SMILES Nc1ncnc2c1ncn2[C@@H]1O[C@H](COP(=O)([O-])OP(=O)([O-])OP(=O)([O-])[O-])[C@@H](O)[C@H]1O
Right side:
- (2E)-geranyl phosphate [geranyl phosphate(2−)]: CHEBI:88107; formula C10H17O4P, charge -2; SMILES CC(C)=CCC/C(C)=C/COP(=O)([O-])[O-]
- ADP [ADP(3−)]: CHEBI:456216; formula C10H12N5O10P2, charge -3; SMILES Nc1ncnc2c1ncn2[C@@H]1O[C@H](COP(=O)([O-])OP(=O)([O-])[O-])[C@@H](O)[C@H]1O
- H(+) [hydron]: CHEBI:15378; formula H, charge 1; SMILES [H+]
Reaction SMILES (left to right): CC(C)=CCC/C(C)=C/CO.NC1=NC=NC2=C1N=CN2[C@@H]1O[C@H](COP(=O)([O-])OP(=O)([O-])OP(=O)([O-])[O-])[C@@H](O)[C@H]1O>>CC(C)=CCC/C(C)=C/COP(=O)([O-])[O-].NC1=NC=NC2=C1N=CN2[C@@H]1O[C@H](COP(=O)([O-])OP(=O)([O-])[O-])[C@@H](O)[C@H]1O.[H+]
Status: approved, chemically balanced.
Cross-references: MetaCyc RXN-12307

Enzymes curated in Swiss-Prot (1 proteins, 1 organisms):
- Arabidopsis thaliana (Mouse-ear cress): FOLK, Farnesol kinase, chloroplastic (Q67ZM7; physiological direction left-to-right; experimental; PMID:21395888)

Literature: PMID:21395888
